Reaction: monosaccharide (MNXM19454) [side 1] = monosaccharide (MNXM19454) [side 2]
Mass and charge balanced. Transport between compartments.
Compounds:
- monosaccharide (MNXM19454; chebi:35381)

The same reaction in each source database:
- ModelSEED: Monosaccharides [outside] = Monosaccharides [inside]

Names: TRANS-RXNBWI-115646.ce

Source identifiers: ModelSEED rxn29916
MetaNetX MNXR179094
